# RocR regulon

Organism: Bacillus subtilis subsp. subtilis str. 168
Source: RegPrecise 3
Regulator type: Transcription factor
Regulation mode: activator
Size: 7 genes in 3 operons
Method: comparative genomics reconstruction; positions are relative to the first gene's start codon

Regulated operons:
Operon rocD-rocE-rocF
  Site: TGCAAAAG-(1)-ATTTTGCA at -175 (score 7.9)
  rocD (BSU40340): Ornithine aminotransferase (EC 2.6.1.13)
  rocE (BSU40330): Arginine/ornithine/gamma-aminobutyrate permease
  rocF (BSU40320): Arginase (EC 3.5.3.1)
Operon rocR
  Site: TGCAAAAT-(1)-CTTTTGCA at -82 (score 7.9)
  rocR (BSU40350): Transcriptional activator of arginine utilization, Fis family
Operon rocA-rocB-rocC
  Sites: CGCAAAAT-(1)-ATTTTGCA at -213 (score 8.6); CGCAAAAT-(1)-AATTTGCG at -169 (score 8)
  rocA (BSU37780): Delta-1-pyrroline-5-carboxylate dehydrogenase (EC 1.5.1.12)
  rocB (BSU37770): Putative N-deacylase involved in arginine and ornithine utilization
  rocC (BSU37760): Arginine/ornithine permease

Biological process: Arginine degradation; Ornithine degradation
Effector: Ornithine; L-citrulline
Regulator family: Fis
Regulator locus tag: BSU40350
Regulog: RocR - Bacillales
